phosphatidylinositol 4-phosphate
Type: small molecule
Organism: Homo sapiens
Identifier: CHEBI:37530

Curated causal relations that act on it:
PI4KB (Phosphatidylinositol 4-kinase beta) up-regulates the quantity of phosphatidylinositol 4-phosphate (small molecule) by chemical modification.
  Evidence (PMID 22253445; Chlorocebus aethiops): Interestingly, we found that PI4P, the product of PI4KB catalysis, creates a lipid microenvironment that is required for SARS-CoV S-mediated entry.

OSBPL9-OSBPL10 oxysterol-binding protein-related complex (complex: OSBPL10, OSBPL9) up-regulates the quantity of phosphatidylinositol 4-phosphate (small molecule) by relocalization.
  Evidence (PMID 36853333; Homo sapiens): We showed that the PH domains of ORP9 and ORP10 could interact with PI4P on the TGN, providing the membrane tethering to target TGN. This reconstitution system demonstrated that the ORP9-ORP10 complex efficiently transfers PI4P/PS between the apposed membranes. Previous studies showed that ORP10 maintains the ER-TGN MCSs integrity with the requirement of PS transfer from the ER to the TGN.

SACM1L (Phosphatidylinositol-3-phosphatase SAC1) down-regulates the quantity of phosphatidylinositol 4-phosphate (small molecule) by chemical modification.
  Evidence (PMID 22253445; Chlorocebus aethiops): To investigate whether kinase activity could account for the different effects of the PI kinases on SARS-CoV S-mediated entry and to test whether PI4P lipids directly regulate viral entry independent of PI4KB, VeroE6 cells were transiently transfected with the SAC1 gene, a PI phosphatase that specifically converts PI4P lipids back to PI (27). These results indicate that PI4P is indispensable for SARS-CoV S-mediated entry and suggest that PI4KB mediates SARS-CoV S entry by regulating the level of cellular PI4P.